Organism: Homo sapiens
Source: CORUM
Cell line: HeLa S3 cells
Purification: anti tag coimmunoprecipitation
Reference: PMID 29789392

Subunits (4):
- MAD2L2 (mitotic arrest deficient 2 like 2): Mitotic spindle assembly checkpoint protein MAD2B
- RIF1 (replication timing regulatory factor 1): Telomere-associated protein RIF1
- SHLD2 (shieldin complex subunit 2): Shieldin complex subunit 2
- TP53BP1 (tumor protein p53 binding protein 1): TP53-binding protein 1

Complex: MAD2L2-RIF1-SHLD2-TP53BP1 complex
Synonyms: FAM35A-RIF1-REV7-53BP1 complex
Functions: nucleus; DNA repair
